Complex: TRF1-TIN2 complex
Species: Homo sapiens
Database: CORUM
Description: This complex regulates telomere length.
Functions: DNA binding; nucleus; chromosome organization
Purification: anti tag coimmunoprecipitation
Reference: PMID 15231715

Subunits (4):
- TINF2 (TERF1 interacting nuclear factor 2): TERF1-interacting nuclear factor 2
- POT1 (protection of telomeres 1): Protection of telomeres protein 1
- ACD (ACD shelterin complex subunit and telomerase recruitment factor): Adrenocortical dysplasia protein homolog
- TERF1 (telomeric repeat binding factor 1): Telomeric repeat-binding factor 1
